A compound

## Properties
  Formula: C10H18O
  Exact mass: 154.1358
  Mol weight: 154.25

## Reactions
  beta-Citronellol + NADP+ <=> this compound + NADPH + H+ (R08084, EC 1.1.1.183)
  this compound + NAD+ + H2O <=> Citronellate + NADH + H+ (R08087, EC 1.2.1.-)
  Geranyl diphosphate <=> this compound (R08399)
  beta-Citronellol + NAD+ <=> this compound + NADH + H+ (R10125, EC 1.1.1.-)

## Pathways
  Pinene, camphor and geraniol degradation (map00907)
  Biosynthesis of terpenoids and steroids (map01062)
  Biosynthesis of secondary metabolites (map01110)
  Microbial metabolism in diverse environments (map01120)

## Classification
  Lipids > PR  Prenol lipids > PR01 Isoprenoids > PR0102 C10 isoprenoids (monoterpenes) > PR010201 Acyclic monoterpenoids
  Phytochemical compounds > Terpenoids > Monoterpenoids (C10) > Linear monoterpenes

This compound is (R)-(+)-Citronellal.
KEGG compound C09848

## Cross-references
  CAS: 2385-77-5
  PubChem: 12035
  ChEBI: 299
  LIPIDMAPS: LMPR0102010007
  KNApSAcK: C00003037
  J-GLOBAL: J3.239E J43.580E
